peptide/nickel transport system ATP-binding protein
KEGG ortholog K02031
Symbol: ddpD

Pathways:
- Quorum sensing (map02024)

Functional classification:
- KEGG Orthology (KO) > Brite Hierarchies > Protein families: signaling and cellular processes > Transporters
- Transporters > ABC transporters, prokaryotic type > Peptide and nickel transporters > Peptides/nickel transporter

Genes in model organisms:
- Escherichia coli K-12 MG1655: ddpD
- Bacillus subtilis subsp. subtilis 168: appD
- Synechocystis sp. PCC 6803: sll1927

Cross-references:
- COG: COG0444
- TC: 3.A.1.5

References:
- Lessard IA and Walsh CT. VanX, a bacterial D-alanyl-D-alanine dipeptidase: resistance, immunity, or survival function? Proc Natl Acad Sci U S A 96:11028-32 (1999) doi:10.1073/pnas.96.20.11028
